# MDM4
Type: protein
Organism: Homo sapiens
Identifier: O15151
Protein name: Protein Mdm4

Targets:
- MDM4 stabilizes MDM2 (indirect). PMID 15735705
- MDM4 stabilizes MDM2 by binding. PMID 10218570
- MDM4 destabilizes MDM4 by ubiquitination. PMID 12393902
- MDM4 destabilizes TP53 by ubiquitination. PMID 12393902